A compound

## Properties
- Formula: C17H22O3
- Exact mass: 274.1569
- Mol weight: 274.35

## Reactions
- 4-Hydroxybenzoate + Geranyl diphosphate <=> this compound + Diphosphate (R09040, EC 2.5.1.93)
- this compound <=> Geranylhydroquinone (R09041)

## Pathways
- Ubiquinone and other terpenoid-quinone biosynthesis (map00130)
- Biosynthesis of secondary metabolites (map01110)

This compound is Geranyl-hydroxybenzoate.
KEGG compound C18131

## Cross-references
- PubChem: 96024348
- ChEBI: 61122
- KNApSAcK: C00000852
- J-GLOBAL: J796.688A J909.752J
